aspulvinone E biosynthetic gene cluster (FunBGCs FBGC00406)

Organism: Aspergillus terreus NIH2624
Core enzymes: NRPS-like

Genes, in cluster order
- apvA (ATEG_02004; EAU36966.1): NRPS-like enzyme ApvA

References: PMID 23841722, doi:10.1021/ol401384v